Transcription factor: TFDP1 (transcription factor Dp-1)
Species: Homo sapiens
Database: CollecTRI
Content: signed transcription factor to target gene interactions collected from curated and text-mined resources

Activated targets (30):
- ACHE (acetylcholinesterase (Yt blood group)): ExTRI (sign from the factor's usual mode); PMID 7951410
- CAV1 (caveolin 1): TRRUST (sign from the factor's usual mode); PMID 10684646
- CCNA2 (cyclin A2): ExTRI, NTNU curated; PMID 24335704
- CCNE1 (cyclin E1): ExTRI, SIGNOR, TRRUST; PMID 10756032, 12029633, 14618416, 18687693, 24335704
- CD74 (CD74 molecule): ExTRI (sign from the factor's usual mode); PMID 10778981, 1297652
- CDC16 (cell division cycle 16): ExTRI (sign from the factor's usual mode); PMID 12029633
- CDK1 (cyclin dependent kinase 1): SIGNOR, TRRUST; PMID 14618416
- CDK2 (cyclin dependent kinase 2): ExTRI (sign from the factor's usual mode); PMID 1297652
- CDK4 (cyclin dependent kinase 4): ExTRI (sign from the factor's usual mode); PMID 17894419
- CDKN1A (cyclin dependent kinase inhibitor 1A): ExTRI, NTNU curated; PMID 10029406, 10702805, 9191053
- DHFR (dihydrofolate reductase): ExTRI, GEREDB, NTNU curated, SIGNOR, TRRUST; PMID 11158299, 12788094, 14618416, 16135794, 18793430
- E2F1 (E2F transcription factor 1): ExTRI, NTNU curated; PMID 9704924
- HMOX1 (heme oxygenase 1): ExTRI, NTNU curated (sign from the factor's usual mode); PMID 18957281
- MPO (myeloperoxidase): ExTRI (sign from the factor's usual mode); PMID 8683986
- MYBL2 (MYB proto-oncogene like 2): ExTRI, SIGNOR, TRRUST; PMID 14618416, 8806697
- MYC (MYC proto-oncogene, bHLH transcription factor): ExTRI, NTNU curated; PMID 7753559
- NRIP1 (nuclear receptor interacting protein 1): ExTRI, TRRUST; PMID 22629304
- PCNA (proliferating cell nuclear antigen): ExTRI, SIGNOR, TRRUST; PMID 14618416, 7734951
- PTTG1 (PTTG1 regulator of sister chromatid separation, securin): ExTRI, NTNU curated; PMID 19837943
- RB1 (RB transcriptional corepressor 1): ExTRI, NTNU curated; PMID 8361753
- RBL2 (RB transcriptional corepressor like 2): ExTRI (sign from the factor's usual mode); PMID 11158299
- RRM1 (ribonucleotide reductase catalytic subunit M1): SIGNOR, TRRUST; PMID 14618416
- SP1 (Sp1 transcription factor): ExTRI, NTNU curated; PMID 18769160
- STMN1 (stathmin 1): ExTRI, NTNU curated; PMID 22911364
- TCF3 (transcription factor 3): ExTRI (sign from the factor's usual mode); PMID 1825349
- TNFRSF11A (TNF receptor superfamily member 11a): ExTRI (sign from the factor's usual mode); PMID 7958925
- TOP2B (DNA topoisomerase II beta): ExTRI (sign from the factor's usual mode); PMID 10778981
- TP53BP1 (tumor protein p53 binding protein 1): ExTRI (sign from the factor's usual mode); PMID 9233764
- TYMS (thymidylate synthetase): SIGNOR, TRRUST; PMID 14618416
- XPC (XPC complex subunit, DNA damage recognition and repair factor): ExTRI (sign from the factor's usual mode); PMID 19644500

Repressed targets (1):
- TP53 (tumor protein p53): TRRUST; PMID 8557038
